Glycolysis in Pelobacter propionicus (strain DSM 2379 / NBRC 103807 / OttBd1)

Class: Carbohydrate degradation

Sub-pathway: D-glyceraldehyde 3-phosphate from glycerone phosphate
Step 1 of 1: Triosephosphate isomerase, gene tpiA (Ppro_1695), UniProt A1APN8, EC 5.3.1.1
  D-glyceraldehyde 3-phosphate = dihydroxyacetone phosphate [RHEA:18585]
  Location: Cytoplasm
  Evidence for the pathway: by sequence model

Sub-pathway: pyruvate from D-glyceraldehyde 3-phosphate
Step 2 of 5: Phosphoglycerate kinase, gene pgk (Ppro_1694), UniProt A1APN7, EC 2.7.2.3
  (2R)-3-phosphoglycerate + ATP = (2R)-3-phospho-glyceroyl phosphate + ADP [RHEA:14801]
  Location: Cytoplasm
  Evidence for the pathway: by sequence model
Step 4 of 5: Enolase, gene eno (Ppro_1654), UniProt A1APJ8, EC 4.2.1.11
  (2R)-2-phosphoglycerate = phosphoenolpyruvate + H2O [RHEA:10164]
  Cofactors: Mg(2+)
  Location: Cytoplasm. Secreted. Cell surface
  Function: Catalyzes the reversible conversion of 2-phosphoglycerate (2-PG) into phosphoenolpyruvate (PEP). It is essential for the degradation of carbohydrates via glycolysis.
  Evidence for the pathway: by sequence model
